# BTAF1
Type: protein
Organism: Homo sapiens
Identifier: O14981
Protein name: TATA-binding protein-associated factor 172

Curated causal relations that act on it:
DRAP1 (Dr1-associated corepressor) up-regulates the activity of BTAF1 by binding.
  Evidence (PMID 15509807; Oryctolagus cuniculus): We present evidence that the NC2alpha subunit interacts with BTAF1. Addition of NC2alpha or the NC2 complex can stimulate the ability of BTAF1 to interact with TBP.